# Gsc (goosecoid homeobox)

Organism: Mus musculus
Source: PhosphoSitePlus regulatory sites

Modified sites with a known effect (6):
- K183 sumoylation: ENLFQETkYPDVGTR | domain Homeodomain | process: transcription, inhibited | note: SUMO modification inhibition is promoter specific | PMID 18336814
- K196 sumoylation: TREQLARkVHLREEK | domain Homeodomain | process: transcription, inhibited | note: SUMO modification inhibition is promoter specific | PMID 18336814
- K203 sumoylation: KVHLREEkVEVWFKN | domain Homeodomain | process: transcription, inhibited | note: SUMO modification inhibition is promoter specific | PMID 18336814
- K209 sumoylation: EKVEVWFkNRRAKWR | domain Homeodomain | process: transcription, inhibited | note: SUMO modification inhibition is promoter specific | PMID 18336814
- K214 sumoylation: WFKNRRAkWRRQKRS | domain Homeodomain | process: transcription, inhibited | note: SUMO modification inhibition is promoter specific | PMID 18336814
- K238 sumoylation: KWNKTSSkASPEKRE | process: transcription, inhibited | note: SUMO modification inhibition is promoter specific | PMID 18336814

Protein type: DNA-binding; Transcription factor
UniProt: Q02591
